PAXIP1 (PAX interacting protein 1)
Homo sapiens, CollecTRI2

Regulator class: candidate transcription cofactor
Content: signed links from curated resources and from text mining of abstracts (ExTRI2); counts in brackets are statements of an increase or a decrease

Activated targets (19):
- ADRA1A (adrenoceptor alpha 1A): ExTRI2; PMID 26001054
- ADRA1B (adrenoceptor alpha 1B): ExTRI2; PMID 26001054
- AQP2 (aquaporin 2): ExTRI2; PMID 17429055
- ATP1A2 (ATPase Na+/K+ transporting subunit alpha 2): ExTRI2; PMID 26001054
- ATP2A2 (ATPase sarcoplasmic/endoplasmic reticulum Ca2+ transporting 2): ExTRI2; PMID 26001054
- AVPR2 (arginine vasopressin receptor 2): ExTRI2 (2 up, 0 down); PMID 17429055, 33522413
- CACNA1G (calcium voltage-gated channel subunit alpha1 G): ExTRI2; PMID 26001054
- CD38 (CD38 molecule): ExTRI2; PMID 35354042
- CEBPA (CCAAT enhancer binding protein alpha): ExTRI2 (4 up, 0 down); PMID 19583951, 32601106
- CEBPB (CCAAT enhancer binding protein beta): ExTRI2; PMID 32601106
- CEBPD (CCAAT enhancer binding protein delta): ExTRI2; PMID 32601106
- IGHD (immunoglobulin heavy constant delta): ExTRI2 (2 up, 0 down); PMID 20671152, 21282469, 26744420
- KIF14 (kinesin family member 14): ExTRI2; PMID 31823805
- MIR374A (microRNA 374a): ExTRI2; PMID 28938547
- NR3C1 (nuclear receptor subfamily 3 group C member 1): ExTRI2; PMID 37070193
- PPARG (peroxisome proliferator activated receptor gamma): ExTRI2 (5 up, 0 down); PMID 19583951, 32601106, 30297393
- S1PR1 (sphingosine-1-phosphate receptor 1): ExTRI2; PMID 23159437
- SCN4B (sodium voltage-gated channel beta subunit 4): ExTRI2; PMID 26001054
- TP53 (tumor protein p53): ExTRI2; PMID 15456759

Repressed targets (3):
- EPHA2 (EPH receptor A2): ExTRI2; PMID 33833989
- MIR17HG (miR-17-92a-1 cluster host gene): ExTRI2; PMID 23396109
- WLS (Wnt ligand secretion mediator): ExTRI2; PMID 36648392

Targets with no sign in the literature, given a positive sign by the database's default rules (6):
- SMC1A (structural maintenance of chromosomes 1A): ExTRI2; PMID 19414588
- PITX2 (paired like homeodomain 2): ExTRI2; PMID 24486544
- PTGDR (prostaglandin D2 receptor): ExTRI2; PMID 31823805
- TP53BP1 (tumor protein p53 binding protein 1): ExTRI2; PMID 19414588
- NTRK3 (neurotrophic receptor tyrosine kinase 3): ExTRI2; PMID 21060806
- VEGFA (vascular endothelial growth factor A): ExTRI2; PMID 18710940
